Pathway figure: Regulation of Acetyl-CoA production by Beta-oxidation of fatty acids in mitochondria and peroxisomes, and the interexchange of 2-oxodipate and 2-oxogluterate by SLC25A21 over the membrane of these organelles in cells
Paper: Transcriptional response of cultured porcine intestinal epithelial cells to micro algae extracts in the presence and absence of enterotoxigenic Escherichia coli. Marcel Hulst, et al. Genes Nutr. 2019;14:8. PMC6423797, F4
Candidate Homo sapiens genes, from OCR of the figure and alias matching: PHYKPL, SLC25A21-AS1, EHHADH, HADHA, PLOD2

Caption: Regulation of Acetyl-CoA production by β-oxidation of fatty acids in mitochondria and peroxisomes, and the interexchange of 2-oxodipate and 2-oxogluterate by SLC25A21 over the membrane of these organelles in cells. DEGs coding for enzymes involved in β-oxidation and in the catabolism of Procollagen 5-hydroxy-L-lysine residues that responded to mixtures of algae extracts and ETEC are highlighted in red in the original KEGG “Lysine degradation” pathway scheme. Graph: raw spot intensity of SLC25A21 (sense) and SLC2521-AS1 (anti-sense) probes on the micro array
